Reaction: (5Z,8Z,11Z,14Z)-eicosatetraenoate + PS(14:0/0:0) = 1-tetradecanoyl-2-(5Z,8Z,11Z,14Z-eicosatetraenoyl)-sn-glycero-3-phospho-L-serine + H2O
Mass and charge balanced.
Compounds:
- (5Z,8Z,11Z,14Z)-eicosatetraenoate (MNXM1107770; chebi:32395), C20H31O2, charge -1, SMILES CCCCC/C=C\C/C=C\C/C=C\C/C=C\CCCC(=O)[O-]
- PS(14:0/0:0) (MNXM78469; chebi:185663), C20H40NO9P, charge 0, SMILES CCCCCCCCCCCCCC(=O)OC[C@@H](O)COP(=O)(O)OC[C@H](N)C(=O)O
- 1-tetradecanoyl-2-(5Z,8Z,11Z,14Z-eicosatetraenoyl)-sn-glycero-3-phospho-L-serine (MNXM78493; slm:000006438), C40H69NO10P, charge -1, SMILES CCCCC/C=C\C/C=C\C/C=C\C/C=C\CCCC(=O)O[C@H](COC(=O)CCCCCCCCCCCCC)COP(=O)([O-])OC[C@H]([NH3+])C(=O)[O-]
- H2O (WATER; mnx:WATER), H2O, charge 0, SMILES [H]O[H]

The same reaction in each source database:
- MetaCyc: PS(14:0/20:4) + H2O => 1-14:0-2-lysophosphatidylserine + arachidonate + H+

Names: phospholipase A2
EC numbers: 3.1.1.4 (phospholipase A2)
Source identifiers: MetaCyc RXN-23569
MetaNetX MNXR200129
